Candidate Homo sapiens genes, from OCR of the figure and alias matching: SOS1, RIT1, NF1, BRAF, CS

Caption: Schematic representation of the Ras signaling pathway. Each syndrome is represented by a color, and the protein in the pathway encoded by the causative mutated gene is illustrated in that color.
Paper: A review of craniofacial and dental findings of the RASopathies. Haotian Cao, et al. Orthod Craniofac Res. ;20(Suppl 1):32-38. PMC5942188, F1
Pathway figure: Review of craniofacial and dental findings of the RASopathies
